Pathway figure: Supplying the trip to antibody production—nutrients, signaling, and the programming of cellular metabolism in the mature B lineage
Paper: Supplying the trip to antibody production—nutrients, signaling, and the programming of cellular metabolism in the mature B lineage. Mark R. Boothby, et al. Cell Mol Immunol. 2022 Mar;19(3):352-369. PMC8591438, F2

Caption: Nutrient uptake and usage by pathways of intermediary metabolism linked to downstream processes. Simplified schema of items discussed in more detail in the body of the text. The extracellular milieux in which B lineage cells reside and through which they pass, in the upper portion of the diagram, may differ in concentrations of key constituents that include glucose, glutamine, essential amino acids (EAAs, i.e., those that cannot be synthesized in the B cells), and fatty acids (both short- and long-chain, i.e., SCFAs and LCFAs). The multiplicity of different transporters used for import (and in some cases export) of these nutrients is omitted from the picture, but as noted in the text, glucose may pass through at least three different molecules whose ratios may be different depending on the B lineage cell type, while glutamine has over four different routes. Several amino acids in addition to glutamine can be fed into mitochondria and the Krebs (TCA) cycle. The branch-point between glycolysis and the pentose phosphate shunt pathway at glucose-6-phosphate (G-6-P) is shown along with the mitochondrial pyruvate channel (MPC) as one route for pyruvate entry and conversion to acetyl-coenzyme A (Ac-CoA), but additional diversions of metabolites prior to ending glycolysis as pyruvate may be possible and are not shown. A suitably balanced combination of protein, nucleotide, and (phospho)lipid synthesis is required for clonal expansion, effector differentiation, and the execution of functions such as secretion of glycosylated antibody molecules, all of which also require energy (ATP)
